Candidate Homo sapiens genes, from OCR of the figure and alias matching: CTNNB1, MTOR, CASR, TH

Caption: Mechanosignaling in normal keratinocytes and psoriasis. (A) In normal skin, mechanical forces can activate AP-1 (activator protein 1), YAP (Yes-associated protein)/TAZ [transcriptional coactivator with PDZ-binding motif (WWTR1) pathway through integrin-ECM (extracellular matrix) interaction]. They also promote cytoplasmic β-catenin to activate ROCK (Rho-associated protein kinase), therefore supporting the tight junctions (such as E-cadherins), and provoke calcium waves, that are recognized by CaSR (calcium sensing receptor) and TRP (transient receptor potential) channels. This is followed by the proper signaling to promote proliferation of keratinocytes, control of terminal differentiation and expression of keratins. PC1 (polycystin-1) is an important sensor of mechanical forces and operates either by regulating other downstream pathways, such as inactivation of mTOR pathway or in cooperation with the PC2 (polycystin-2) by creating a calcium ion influx channel. (B) In psoriatic plaques, it has been found that mechanical forces activate Wnt pathway and transport of β-catenin into the nucleus, activate Notch pathway and decrease levels of nuclear AP-1. Also, CaSR and TRP channels seem to malfunction or have aberrant expression. As a result, abnormal destruction of tight junctions is observed, abnormal gene regulation and inflammation. In psoriatic plaques, it has been observed decreased expression of PC1, which leads to activation of the mTOR pathway and increase in migration and proliferation of keratinocytes.
Paper: Molecular mechanisms of mechanotransduction in psoriasis. Lina S. Malakou, et al. Ann Transl Med. 2018 Jun;6(12):245. PMC6046295, F1
Pathway figure: Mechanosignaling in normal keratinocytes and psoriasis
